Data on one enzyme class from the literature (BRENDA)

Six, D.A.; Carty, S.M.; Guan, Z.; Raetz, C.R. Purification and mutagenesis of LpxL, the lauroyltransferase of Escherichia coli lipid A biosynthesis (2008), Biochemistry, 47, 8623-8637.
Organisms: Escherichia coli
Natural substrates and products: a dodecanoyl-[acyl-carrier protein] + (3-deoxy-alpha-D-manno-oct-2-ulopyranosylonate)-(2->4)-(3-deoxy-alpha-D-manno-oct-2-ulopyranosylonate)-(2->6)-2-deoxy-2-[[(3R)-3-hydroxytetradecanoyl]amino]-3-O-[(3R)-3-hydroxytetradecanoyl]-4-O-phosphono-beta-D-glucopyranosyl-(1->6)-2-deoxy-3-O-[(3R)-3-hydroxytetradecanoyl]-2-[[(3R)-3-hydroxytetradecanoyl]amino]-1-O-phosphono-alpha-D-glucopyranose -> (3-deoxy-alpha-D-manno-oct-2-ulopyranosylonate)-(2->4)-(3-deoxy-alpha-D-manno-oct-2-ulopyranosylonate)-(2->6)-2-deoxy-2-[[(3R)-3-(dodecanoyloxy)tetradecanoyl]amino]-3-O-[(3R)-3-hydroxytetradecanoyl]-4-O-phosphono-beta-D-glucopyranosyl-(1->6)-2-deoxy-3-O-[(3R)-3-hydroxytetradecanoyl]-2-[[(3R)-3-hydroxytetradecanoyl]amino]-1-O-phosphono-alpha-D-glucopyranose + an [acyl-carrier protein]
Substrates and products: dodecanoyl-[acyl-carrier protein] + (3-deoxy-alpha-D-manno-oct-2-ulopyranosylonate)-(2->4)-(3-deoxy-alpha-D-manno-oct-2-ulopyranosylonate)-(2->6)-2-deoxy-2-[[(3R)-3-hydroxytetradecanoyl]amino]-3-O-[(3R)-3-hydroxytetradecanoyl]-4-O-phosphono-beta-D-glucopyranosyl-(1->6)-2-deoxy-3-O-[(3R)-3-hydroxytetradecanoyl]-2-[[(3R)-3-hydroxytetradecanoyl]amino]-1-O-phosphono-alpha-D-glucopyranose -> (3-deoxy-alpha-D-manno-oct-2-ulopyranosylonate)-(2->4)-(3-deoxy-alpha-D-manno-oct-2-ulopyranosylonate)-(2->6)-2-deoxy-2-[[(3R)-3-(dodecanoyloxy)tetradecanoyl]amino]-3-O-[(3R)-3-hydroxytetradecanoyl]-4-O-phosphono-beta-D-glucopyranosyl-(1->6)-2-deoxy-3-O-[(3R)-3-hydroxytetradecanoyl]-2-[[(3R)-3-hydroxytetradecanoyl]amino]-1-O-phosphono-alpha-D-glucopyranose + an [acyl-carrier protein] (i.e. alpha-Kdo-(2->4)-alpha-Kdo-(2->6)-lipid IVA. Kdo i.e. 3-deoxy-D-manno-octulosonic acid. The enzyme transfers laurate from lauroyl-acyl carrier protein to the 2'-R-3-hydroxymyristate moiety of the tetraacylated lipid A precursor Kdo2-lipid IVA. The enzyme catalyzes also a slow second acylation, generating Kdo2-(dilauroyl)-lipid IVA. The enzyme is capable of acylating lipid IVA in vitro. The specific activity with lipid IVA as the substrate is 6000fold lower than for Kdo2-lipid IVA. The presence of the Kdo disaccharide in the substrate accelerates laurate transfer by at least 3 orders of magnitude. The enzyme acylates the lipid A analogue 1-dephospho-Kdo2-lipid IVA with 10fold higher specific activity as compared to alpha-Kdo-(2->4)-alpha-Kdo-(2->6)-lipid IVA. Lauroyl-CoA can serve as an alternative acyl donor. Decanoyl-CoA, and to a lesser extent myristoyl-CoA, also function as acyl donors at low concentrations with inhibition of acylation at higher concentrations. Palmitoyl-CoA is inefficiently utilized as an acyl donor, but some acylation is observed. R-3-hydroxymyristoyl-[acyl-carrier protein] and synthetic R-3-hydroxylauroylmethylphosphopantetheine are poor acyl chain donors)
Activators (+): Triton X-100 (greatly enhances the activity of the enzyme at lower concentrations, but the activity declines only gradually as the concentration of detergent increases)
Inhibitors (-): decanoyl-CoA (functions as acyl donor at low concentration with inhibition of acylation at higher concentrations); tetradecanoyl-CoA (i.e. myristoyl-CoA, functions as acyl donor at low concentration with inhibition of acylation at higher concentrations)
KM: 0.007 mM for dodecanoyl-[acyl-carrier protein] (pH 7.5, 30°C); 0.015 mM for (3-deoxy-alpha-D-manno-oct-2-ulopyranosylonate)-(2->4)-(3-deoxy-alpha-D-manno-oct-2-ulopyranosylonate)-(2->6)-2-deoxy-2-[[(3R)-3-hydroxytetradecanoyl]amino]-3-O-[(3R)-3-hydroxytetradecanoyl]-4-O-phosphono-beta-D-glucopyranosyl-(1->6)-2-deoxy-3-O-[(3R)-3-hydroxytetradecanoyl]-2-[[(3R)-3-hydroxytetradecanoyl]amino]-1-O-phosphono-alpha-D-glucopyranose (pH 7.5, 30°C)
kcat: 131 s-1 for (3-deoxy-alpha-D-manno-oct-2-ulopyranosylonate)-(2->4)-(3-deoxy-alpha-D-manno-oct-2-ulopyranosylonate)-(2->6)-2-deoxy-2-[[(3R)-3-hydroxytetradecanoyl]amino]-3-O-[(3R)-3-hydroxytetradecanoyl]-4-O-phosphono-beta-D-glucopyranosyl-(1->6)-2-deoxy-3-O-[(3R)-3-hydroxytetradecanoyl]-2-[[(3R)-3-hydroxytetradecanoyl]amino]-1-O-phosphono-alpha-D-glucopyranose (pH 7.5, 30°C)
Specific activity: 80 µmol/min/mg (pH 7.5, 30°C)
Localisation: inner membrane (integral membrane protein)
Variants: D200A (specific activity is 7.4% compared to wild-type activity); E137A (specific activity is 0.03% compared to wild-type activity); H132A (specific activity is 0.08% compared to wild-type activity); P238A (specific activity is 66% compared to wild-type activity); R169A (specific activity is 0.59% compared to wild-type activity)
Subunits: x * 36000, calculated from sequence
Molecular weight: 36000 Da (x * 36000, calculated from sequence); 80000 Da (LpxL monomer embeded in micelle of 12 n-dodecyl-beta-D-maltopyranoside molecules, gel filtration, mass spectrometry)
pH optimum: 7.5 (assay at)
Temperature optimum: 30 °C (assay at)
Cloning: overexpression in Escherichia coli

Clementz, T.; Bednarski, J.J.; Raetz, C.R. Function of the htrB high temperature requirement gene of Escherchia coli in the acylation of lipid A: HtrB catalyzed incorporation of laurate (1996), J. Biol. Chem., 271, 12095-12102.
Organisms: Escherichia coli
Natural substrates and products: a dodecanoyl-[acyl-carrier protein] + (3-deoxy-alpha-D-manno-oct-2-ulopyranosylonate)-(2->4)-(3-deoxy-alpha-D-manno-oct-2-ulopyranosylonate)-(2->6)-2-deoxy-2-[[(3R)-3-hydroxytetradecanoyl]amino]-3-O-[(3R)-3-hydroxytetradecanoyl]-4-O-phosphono-beta-D-glucopyranosyl-(1->6)-2-deoxy-3-O-[(3R)-3-hydroxytetradecanoyl]-2-[[(3R)-3-hydroxytetradecanoyl]amino]-1-O-phosphono-alpha-D-glucopyranose -> (3-deoxy-alpha-D-manno-oct-2-ulopyranosylonate)-(2->4)-(3-deoxy-alpha-D-manno-oct-2-ulopyranosylonate)-(2->6)-2-deoxy-2-[[(3R)-3-(dodecanoyloxy)tetradecanoyl]amino]-3-O-[(3R)-3-hydroxytetradecanoyl]-4-O-phosphono-beta-D-glucopyranosyl-(1->6)-2-deoxy-3-O-[(3R)-3-hydroxytetradecanoyl]-2-[[(3R)-3-hydroxytetradecanoyl]amino]-1-O-phosphono-alpha-D-glucopyranose + an [acyl-carrier protein] (i.e. alpha-Kdo-(2->4)-alpha-Kdo-(2->6)-lipid IVA)
Substrates and products: a dodecanoyl-[acyl-carrier protein] + (3-deoxy-alpha-D-manno-oct-2-ulopyranosylonate)-(2->4)-(3-deoxy-alpha-D-manno-oct-2-ulopyranosylonate)-(2->6)-2-deoxy-2-[[(3R)-3-hydroxytetradecanoyl]amino]-3-O-[(3R)-3-hydroxytetradecanoyl]-4-O-phosphono-beta-D-glucopyranosyl-(1->6)-2-deoxy-3-O-[(3R)-3-hydroxytetradecanoyl]-2-[[(3R)-3-hydroxytetradecanoyl]amino]-1-O-phosphono-alpha-D-glucopyranose -> (3-deoxy-alpha-D-manno-oct-2-ulopyranosylonate)-(2->4)-(3-deoxy-alpha-D-manno-oct-2-ulopyranosylonate)-(2->6)-2-deoxy-2-[[(3R)-3-(dodecanoyloxy)tetradecanoyl]amino]-3-O-[(3R)-3-hydroxytetradecanoyl]-4-O-phosphono-beta-D-glucopyranosyl-(1->6)-2-deoxy-3-O-[(3R)-3-hydroxytetradecanoyl]-2-[[(3R)-3-hydroxytetradecanoyl]amino]-1-O-phosphono-alpha-D-glucopyranose + an [acyl-carrier protein] (the purified enzyme rapidly incorporates one dodecanoate into alpha-Kdo-(2->4)-alpha-Kdo-(2->6)-lipid IVA. The rate of dodecanoate incorporation is reduced by several orders of magnitude when either one or both Kdos are absent in the acceptor. The enzyme incorporates dodecanoate 38 times faster than decanoate or tetradecanoate, respectively. Transfer of palmitate, palmitoleate, or R-3-hydroxymyristate is very slow)
Metals and ions: MgCl2 (in the presence of 1 or 5 mM MgCl2, the enzyme shows a dependence on added detergent. At 5 mM MgCl2, the Triton X-100 optimum is considerably broad and therefore 5 mM MgCl2 is included in the assays)
Activators (+): Triton X-100 (in the presence of 1 or 5 mM MgCl2, the enzyme shows a dependence on added detergen. With Triton X-100, the highest activity is observed between 0.1 and 0.2% (w/v). At higher Triton X-100 concentrations, the activity dropps off, presumably because of surface dilution of the substrate in mixed micelles. At 5 mM MgCl2, the Triton X-100 optimum is considerably broader)
Specific activity: 2.2 µmol/min/mg (pH 7.5, 30°C)
pH optimum: 7.5 (assay at)
Temperature optimum: 30 °C (assay at)
Stability: the addition of 50 mM NaCl together with 5 mM MgCl2 to the reaction mixture stabilizes the enzyme to preincubation

Cai, L.; Li, Y.; Tao, G.; Guo, W.; Zhang, C.; Wang, X. Identification of three genes encoding for the late acyltransferases of lipid A in Cronobacter sakazakii (2013), Mar. Drugs, 11, 377-386.
Organisms: Cronobacter sakazakii, Cronobacter sakazakii ATCC BAA-894
Substrates and products: a dodecanoyl-[acyl-carrier protein] + (3-deoxy-alpha-D-manno-oct-2-ulopyranosylonate)-(2->4)-(3-deoxy-alpha-D-manno-oct-2-ulopyranosylonate)-(2->6)-2-deoxy-2-[[(3R)-3-hydroxytetradecanoyl]amino]-3-O-[(3R)-3-hydroxytetradecanoyl]-4-O-phosphono-beta-D-glucopyranosyl-(1->6)-2-deoxy-3-O-[(3R)-3-hydroxytetradecanoyl]-2-[[(3R)-3-hydroxytetradecanoyl]amino]-1-O-phosphono-alpha-D-glucopyranose -> (3-deoxy-alpha-D-manno-oct-2-ulopyranosylonate)-(2->4)-(3-deoxy-alpha-D-manno-oct-2-ulopyranosylonate)-(2->6)-2-deoxy-2-[[(3R)-3-(dodecanoyloxy)tetradecanoyl]amino]-3-O-[(3R)-3-hydroxytetradecanoyl]-4-O-phosphono-beta-D-glucopyranosyl-(1->6)-2-deoxy-3-O-[(3R)-3-hydroxytetradecanoyl]-2-[[(3R)-3-hydroxytetradecanoyl]amino]-1-O-phosphono-alpha-D-glucopyranose + an [acyl-carrier protein] (product: LpxL transfers a C14:0 secondary acyl chain to the 2'-position of lipid A) [Cronobacter sakazakii, Cronobacter sakazakii ATCC BAA-894]
Cloning: expression in Escherichia coli [Cronobacter sakazakii]

Schilling, B.; Hunt, J.; Gibson, B.W.; Apicella, M.A. Site-specific acylation changes in the lipid A of Escherichia coli lpxL mutants grown at high temperatures (2014), Innate Immun., 20, 269-282.
Organisms: Escherichia coli
Function: physiological function (at 37°C and 42°C, lpxL mutants appear to activate different acyltransferases or biosynthetic pathways that generate atypical penta- and hexaacyl lipid A structures by incorporating longer fatty acids, such as a secondary palmitoleic acid (2'-O-position, distal) and a secondary palmitic acid (2-O-position, proximal), respectively. E.scherichia coli (lpxL) lipid A biosynthesis, and specifically the late acylation of lipid A, is temperature dependent and highly regulated)

Hittle, L.E.; Powell, D.A.; Jones, J.W.; Tofigh, M.; Goodlett, D.R.; Moskowitz, S.M.; Ernst, R.K. Site-specific activity of the acyltransferases HtrB1 and HtrB2 in Pseudomonas aeruginosa lipid A biosynthesis (2015), Pathog. Dis., 73, ftv053.
Organisms: Pseudomonas aeruginosa
Substrates and products: isoform HtrB1 exclusively mediates the addition of the 2-hydroxylaurate in C-2 position of lipid IVaA, while HtrB2 adds the laurate in C-2' position
Function: physiological function (a HtrB1 deletion mutant shows a decrease in 2-hydroxylaurate content in lipid A and otherwise similar growth characteristics as compared to wuild-type at all growth temperatures. A Htr2 deletion mutant shows a decrease in laurate content in lipid A and a major growth defect at 25°C and minor defects at 37 and 42°C. The htrB2 mutant shows increased susceptibility to both polymyxin B and colistin. HtrB1 and Htrb2 mutants display increased membrane permeability)

Li, Y.; Yun, J.; Liu, L.; Li, Y.; Wang, X. Identification of two genes encoding for the late acyltransferases of lipid A in Klebsiella pneumoniae (2016), Curr. Microbiol., 73, 732-738 .
Organisms: Klebsiella pneumoniae, Klebsiella pneumoniae 342
Substrates and products: a dodecanoyl-[acyl-carrier protein] + Kdo2-lipid IVA -> dodecanoyl-Kdo2-lipid IVA + an [acyl-carrier protein] (LpxL1 transfers a C12:0 acyl chain to the 2-O at the (3R)-hydroxytetradecanoyl chain on the 2'-glucosaminyl moity of Kdo2-lipid IVA) [Klebsiella pneumoniae, Klebsiella pneumoniae 342]; a tetradecanoyl-[acyl-carrier protein] + Kdo2-lipid IVA -> tetradecanoyl-Kdo2-lipid IVA + an [acyl-carrier protein] [Klebsiella pneumoniae, Klebsiella pneumoniae 342]
Function: physiological function (the enzyme might play an important role in the biosynthesis of lipid A and the innate immune system recognition in Klebsiella pneumoniae) [Klebsiella pneumoniae]
Cloning: overexpression in Escherichia coli [Klebsiella pneumoniae]

Mills, G.; Dumigan, A.; Kidd, T.; Hobley, L.; Bengoechea, J. Identification and characterization of two Klebsiella pneumoniae lpxL lipid A late acyltransferases and their role in virulence (2017), Infect. Immun., 85, e00068-17 .
Organisms: Klebsiella pneumoniae
Substrates and products: a dodecanoyl-[acyl-carrier protein] + Kdo2-lipid IVA -> dodecanoyl-Kdo2-lipid IVA + an [acyl-carrier protein]; a tetradecanoyl-[acyl-carrier protein] + Kdo2-lipid IVA -> tetradecanoyl-Kdo2-lipid IVA + an [acyl-carrier protein]
Function: malfunction (lipid A produced by the lpxL2 mutant lacks the 2-hydroxymyristate, palmitate, and 4-aminoarabinose decorations found in the lipid A synthesized by the wild type. The lack of 2-hydroxymyristate is expected since LpxO modifies the myristate transferred by LpxL2 to the lipid A. The absence of the other two decorations is most likely caused by the downregulation of phoPQ and pmrAB expression); physiological function (LpxL2-dependent lipid A acylation protects Klebsiella from polymyxins, mediates resistance to phagocytosis, limits the activation of inflammatory responses by macrophages, and is required for pathogen survival in the wax moth (Galleria mellonella). LpxL2 contribution to virulence is dependent on LpxO-mediated hydroxylation of the LpxL2-transferred myristate)
Expression: down-regulated (the enzyme (LpxL1) is negatively regulated by the two-component system PhoPQ)
Cloning: expression in Escherichia coli
Application: drug development (LpxL2 might be a candidate target in the development of anti-Klebsiella pneumoniae drugs)

Zhu, L.; Li, Y.; Wang, J.; Wang, X. Identification of two secondary acyltransferases of lipid A in Pseudomonas putida KT2442 (2017), J. Appl. Microbiol., 123, 478-490 .
Organisms: Pseudomonas putida
Substrates and products: a dodecanoyl-[acyl-carrier protein] + Kdo2-lipid IVA -> dodecanoyl-Kdo2-lipid IVA + an [acyl-carrier protein] (acyltransferase encoded by PP_1735 catalyses the addition of the C12:0 chain to the 2'-position of lipid A in Pseudomonas putida)
Cloning: overexpressed in Pseudomonas putida strain KWZ002

Enzyme: EC 2.3.1.241: Kdo2-lipid IVA acyltransferase.
Synonyms: (Kdo)2-lipid IVA lauroyltransferase, alpha-Kdo-(2->4)-alpha-(2->6)-lipid IVA lauroyltransferase, dodecanoyl-[acyl-carrier protein]:alpha-Kdo-(2->4)-alpha-Kdo-(2->6)-lipid IVA O-dodecanoyltransferase, dodecanoyl-[acyl-carrier protein]:Kdo2-lipid IVA O-dodecanoyltransferase, ESA02293, htrB, HtrB1, Kdo2-lipid IVA lauroyltransferase, lauroyl-[acyl-carrier protein]:Kdo2-lipid IVA O-lauroyltransferase, lipid A biosynthesis lauroyltransferase, LpxL, LpxL1, LpxL2, lpxL_1, lpxL_2, PA0011, PP_1735
MetaCyc pathways: (Kdo)2-lipid A biosynthesis (E. coli); (Kdo)2-lipid A biosynthesis (H. pylori); (Kdo)2-lipid A biosynthesis (P. gingivalis); (Kdo)2-lipid A biosynthesis (P. putida); (Kdo)2-lipid A biosynthesis (generic); (Kdo)2-lipid A biosynthesis I (Brucella); Kdo-lipid A biosynthesis (Vibrio cholerae serogroup O1 El Tor); superpathway of (Kdo)2-lipid A biosynthesis
BRENDA pathways: lipid A biosynthesis
KEGG pathways: Lipopolysaccharide biosynthesis
Six 2008, Protein: lpxL (P0ACV0)
Six 2008, Names used: LpxL
Clementz 1996, Names used: htrB
Cai 2013, Protein: lpxL (A7ME71) [Cronobacter sakazakii, Cronobacter sakazakii ATCC BAA-894]
Cai 2013, Names used: ESA02293 (gen name) [Cronobacter sakazakii]; lipid A biosynthesis lauroyltransferase [Cronobacter sakazakii]; LpxL [Cronobacter sakazakii]
Schilling 2014, Names used: htrB; LpxL
Hittle 2015, Protein: PA0011 (Q9I7B5)
Hittle 2015, Names used: HtrB1; PA0011
Li 2016, Protein: B5XXK1, B5Y0A8 [Klebsiella pneumoniae, Klebsiella pneumoniae 342]
Li 2016, Names used: lpxL_1 [Klebsiella pneumoniae]; lpxL_2 [Klebsiella pneumoniae]
Mills 2017, Protein: W9B4X1, W9BFU2
Mills 2017, Names used: LpxL1; LpxL2
Zhu 2017, Protein: htrB (Q88M40)
Zhu 2017, Names used: PP_1735